Organism: Bos taurus
Type: enzyme
EC: 2.5.1.18
General function: Involved in glutathione transferase activity
Specific function: Conjugation of reduced glutathione to a wide number of exogenous and endogenous hydrophobic electrophiles. Has a wide substrate specificity (By similarity).

## Associated metabolites
Glutathione

Protein: Microsomal glutathione S-transferase 1 (gene MGST1, UniProt Q64L89, BMDBP01259)